EXOSC2: innate immunity interactions
Curated in InnateDB. Organism: Homo sapiens.

KHSRP interacts with EXOSC2 (physical association). anti tag coimmunoprecipitation, kidney cell line, PMID 17177604; affinity chromatography technology, PMID 15175153